Vitamin E
Danio rerio, Comparative Toxicogenomics Database, MeSH D014810

Effects on cell and tissue processes:
- [Vitamin E inhibits the reaction [Ethanol co-treated with Benzo(a)pyrene]] which results in increased membrane lipid catabolic process, in Embryo, Nonmammalian (PMID 35412187)
